SGK2
Organism: Homo sapiens
Identifier: Q9HBY8
Protein name: Serine/threonine-protein kinase Sgk2

Regulation collected from pathway and interaction resources:
PDPK1 (3-phosphoinositide-dependent protein kinase 1) activates SGK2 [HPRD, PhosphoPoint, PhosphoSite, SIGNOR, dbPTM, iPTMnet, phosphoELM; PMID 10548550, 15209375]
PDK1 ([Pyruvate dehydrogenase (acetyl-transferring)] kinase isozyme 1, mitochondrial) acts on SGK2 [HPRD, PhosphoSite, phosphoELM; PMID 10548550]
AR (Androgen receptor) regulates transcription of SGK2 [HTRIdb; PMID 20610535]
Phosphorylation at Thr253 by PDPK1 [KEA, PhosphoSite, dbPTM, phosphoELM; PMID 10548550]; PDK1 [HPRD, KEA, PhosphoSite, phosphoELM; PMID 10548550]
Phosphorylation at Ser416 by PDPK1 [KEA, SIGNOR; PMID 10548550]; PDK1 [HPRD]
Binding partners, no direction known: HSP90AB1 [HINT, IntAct; PMID 32707033, 33961781, 22939624]

Intercellular roles and location: intracellular, receptor